One subsystem of Published model iMO1056, a genome-scale metabolic model of Pseudomonas aeruginosa PAO1: 8 reactions and 17 genes.
The model file names no subsystems; reactions are grouped by the subsystem or pathway that their identifiers have in BiGG, VMH, KEGG or MetaCyc, so a group may be only a fragment of its pathway.

1. succinate dehydrogenase, EC 1.3.5.1
   FAD + Succinate <-> FADH2 + Fumarate  (cytosol)
   Genes: sdhC and sdhD and sdhA and sdhB

2. fumarase, EC 4.2.1.2
   Fumarate + H2O <-> L-Malate  (cytosol)
   Genes: fumC2 or fumC1 or PA4333

3. malate dehydrogenase, EC 1.1.1.299, 1.1.1.37
   L-Malate + NAD+ <-> H+ + NADH + Oxaloacetate  (cytosol)
   Genes: PA1252

4. citrate synthase, EC 2.3.3.1, 2.3.3.16, 2.3.3.3
   Acetyl-CoA + H2O + Oxaloacetate -> Citrate + CoA + H+  (cytosol)
   Genes: prpC or gltA

5. aconitase, EC 4.2.1.3
   Citrate <-> Isocitrate  (cytosol)
   Genes: acnB or acnA

6. isocitrate dehydrogenase (NADP)
   Isocitrate + NADP+ <-> 2-Oxoglutarate + CO2 + NADPH  (cytosol)
   Genes: icd

7. Malate dehydrogenase (ubiquinone 8 as acceptor)
   L-Malate + Ubiquinone-8 -> Oxaloacetate + Ubiquinol-8  (cytosol)
   Genes: mqoA or mqoB

8. succinyl-CoA synthetase (ADP-forming), EC 6.2.1.5
   ATP + CoA + Succinate <-> ADP + Phosphate + Succinyl-CoA  (cytosol)
   Genes: sucC and sucD

Genes: acnB, acnA, prpC, gltA, fumC2, fumC1, PA4333, icd, PA1252, mqoA, mqoB, sdhC, sdhD, sdhA, sdhB, sucC, sucD

Subsystem: Citric Acid Cycle